AGO2 (Homo sapiens): relations recorded in Comparative Toxicogenomics Database
Gene-to-gene relations here were derived automatically, often by joining two papers through a shared chemical. They need not mean that one gene acts on the other.

AGO2 has its expression controlled by ESR2 [PMID 19059307]; INS [PMID 28628672]; NOG [PMID 27188386]; PIK3CA [PMID 20453058].
AGO2 has its state changed by ABCC1 [PMID 12018890, 23052202, 29662624]; AQP9 [PMID 15336539, 16968895, 19100828, 23563754, 25953102, 29662624]; CSF3 [PMID 22940758, 29662624]; CYP1A1 [PMID 26489516, 32198085]; CYP1A2 [PMID 12401345, 15155557, 17097115, 19135037, 21915887, 23850985 and 7 more]; SLC2A1 [PMID 17064664, 29662624].
AGO2 is affected by (-)-anisomycin [PMID 18476811]; (-)-demecolcine [PMID 23649840]; 17beta-estradiol [PMID 23019147, 31614463]; 2-methylcholine [PMID 21179406]; 2-palmitoylglycerol [PMID 37199045]; 3-isobutyl-1-methyl-7H-xanthine [PMID 28628672]; 4,4'-sulfonyldiphenol [PMID 28628672, 31601247]; 5-chloro-7-iodoquinolin-8-ol [PMID 22415087]; Arsenic [PMID 25304211, 32525701, 32603190]; Arsenic Trioxide [PMID 25419056, 29662624]; CGP 52608 [PMID 28238834]; Delta(9)-tetrahydrocannabinol [PMID 16597638]; FR900359 [PMID 37730182]; Lactic Acid [PMID 30851411]; N(alpha)-methyl-L-tryptophan [PMID 31054353]; SB 203580 [PMID 18476811]; Zinc deficiency [PMID 18593933]; acrolein [PMID 32699268]; all-trans-retinoic acid [PMID 24977338, 33167477]; alpha-pinene [PMID 32699268]; aristolochic acid A [PMID 33212167]; benzo[a]pyrene diol epoxide I [PMID 19150397, 20018196]; benzo[e]pyrene [PMID 30157460]; bisphenol A [PMID 28628672, 31601247]; bisphenol F [PMID 28628672].
AGO2 is affected by caffeine [PMID 35688186]; calcitriol [PMID 16002434]; carbamazepine [PMID 24752500]; cisplatin [PMID 27392435, 27594783]; copper(II) sulfate [PMID 19549813]; coumestrol [PMID 19167446]; cyclosporin A [PMID 20106945, 25562108]; dexamethasone [PMID 28628672]; diazinon [PMID 22964155]; diclofenac [PMID 24752500]; dicrotophos [PMID 28302478]; diethylstilbestrol [PMID 36621641]; dorsomorphin [PMID 27188386]; doxorubicin [PMID 29803840]; formaldehyde [PMID 20655997]; fulvestrant [PMID 31601247]; indometacin [PMID 28628672]; ivermectin [PMID 32959892]; methapyrilene [PMID 30157460]; methylmercury chloride [PMID 23179753, 26272509, 27188386]; nickel atom [PMID 25583101]; ozone [PMID 32699268, 35430440]; paracetamol [PMID 26489516, 29067470]; phenobarbital [PMID 19159669, 23091169]; quercetin [PMID 21632981].
AGO2 is affected by raloxifene hydrochloride [PMID 14699072, 19059307]; ribonucleotide; sodium arsenite [PMID 18476811, 21457566, 30404558, 32066060]; tamoxifen [PMID 14699072, 19059307]; tert-butyl hydroperoxide [PMID 15336504]; testosterone [PMID 33359661]; valproic acid [PMID 23179753, 28001369]; volatile organic compound [PMID 32699268]; vorinostat [PMID 27188386]; zinc dichloride [PMID 22415087].
AGO2 is in a complex with EIF3B; ELAVL1; MIR122; MIR885; RORA; SESN2; SFPQ; TIA1.